hsa-miR-4496
Mus musculus, miRTarBase

Content: experimentally tested microRNA to target interactions; genes are those of the organism named

Weak evidence from HITS-CLIP聽, PMID 24038734 (1):
- Map1b (microtubule-associated protein 1B)
